MNXR146611: Phospho-L-tyrosine phosphatase (periplasmic)

Reaction: O(4)-phosphonatotyrosine(2-) + H2O = L-tyrosine + phosphate
Mass and charge balanced.
Compounds:
- O(4)-phosphonatotyrosine(2-) (MNXM734272; chebi:74955), C9H10NO6P, charge -2, SMILES [NH3+]C(CC1=CC=C(OP(=O)([O-])[O-])C=C1)C(=O)[O-]
- H2O (WATER; mnx:WATER), H2O, charge 0, SMILES [H]O[H]
- L-tyrosine (MNXM76; chebi:58315), C9H11NO3, charge 0, SMILES [NH3+][C@@H](CC1=CC=C(O)C=C1)C(=O)[O-]
- phosphate (MNXM9; chebi:43474), HO4P, charge -2, SMILES [H]OP(=O)([O-])[O-]

The same reaction in each source database:
- BiGG TYRPpp (Phospho-L-tyrosine phosphatase (periplasmic)): Phosphate + L-Tyrosine = H2O H2O + Phosphotyrosine
